Pathway figure: Nicotine-mediated signaling pathway with the stimulation of (A7)5 nicotine acetylcholine receptor (nAchR) and (A4)2(B2)3 nAchR
Paper: Association of Nicotine with Osteochondrogenesis and Osteoarthritis Development: The State of the Art of Preclinical Research. Xiaoyu Cai, et al. J Clin Med. 2019 Oct;8(10):1699. PMC6832988, F2
Automatic matches of the figure's words to Homo sapiens gene names (unchecked): HDAC4, HDAC6, HDAC1, HDAC3

Caption: Schematic of nicotine-mediated signaling pathway with the stimulation of (α7)5 nicotine acetylcholine receptor (nAchR) and (α4)2(β2)3 nAchR. CaN, Calcineurin; DhβE, Dihydro-β-erythroidine, HDAC, histone deacetylase; H3K9, histone H3K9; H3K14, histone H3K14; MLA, methyllycaconitine; NFAT, nuclear factor of activated T cells; NFATc2, nuclear factor of activated T cells 2; P, phosphorylation.
